Organism: Alternaria alternata (Alternaria rot fungus) (Torula alternata)

Member: AM-toxin synthetase AMT1, gene AMT1, UniProt C9K7B5, EC 6.3.2.-
  Function: Nonribosomal peptide synthetase; part of the gene clusters that mediate the biosynthesis of AM-toxins, host-selective toxins (HSTs) causing Alternaria blotch on apple, a worldwide distributed disease (PubMed:10875335, PubMed:11570518, PubMed:17990954). AM-toxins are cyclic depsipeptides containing the 3 residues 2-hydroxy-isovaleric acid (2-HIV), dehydroalanine, L-alanine which are common for all 3 AM-toxins I to III. The fourth precursor is L-alpha-amino-methoxyphenyl-valeric acid (L-Amv) for AM-toxin I, L-alpha-amino-phenyl-valeric acid (L-Apv) for AM-toxin II, and L-alpha-amino-hydroxyphenyl-valeric acid (L-Ahv) for AM-toxin III (Probable). AM-toxins have two target sites for affecting susceptible apple cells; they cause invagination of the plasma membrane and electrolyte loss, and chloroplast disorganization (PubMed:22846083). The non-ribosomal peptide synthetase AMT1 contains 4 catalytic modules and is responsible for activation of each residue in AM-toxin (PubMed:10875335). The aldo-keto reductase AMT2 catalyzes the conversion of 2-keto-isovaleric acid (2-KIV) to 2-hydroxy-isovaleric acid (2-HIV), one of the precursor residues incorporated by AMT1 during AM-toxin biosynthesis, by reduction of its ketone to an alcohol (PubMed:15066029). The cytochrome P450 monooxygenase AMT3 and the thioesterase AMT4 are also important for AM-toxin production, but their exact function within the AM-toxin biosynthesis are not known yet (PubMed:17990954). Up to 21 proteins (including AMT1 to AMT4) are predicted to be involved in AM-toxin biosynthesis since their expression is highly up-regulated in AM-toxin-producing cultures (PubMed:17990954).
  Evidence for the pathway: experimental (PMID:10875335)
Member: Nonribosomal peptide synthetase AMT10, gene AMT10, UniProt C9K7C1, EC 6.3.2.-
  Function: Nonribosomal peptide synthetase; part of the gene clusters that mediate the biosynthesis of AM-toxins, host-selective toxins (HSTs) causing Alternaria blotch on apple, a worldwide distributed disease (Probable). AM-toxins are cyclic depsipeptides containing the 3 residues 2-hydroxy-isovaleric acid (2-HIV), dehydroalanine, L-alanine which are common for all 3 AM-toxins I to III. The fourth precursor is L-alpha-amino-methoxyphenyl-valeric acid (L-Amv) for AM-toxin I, L-alpha-amino-phenyl-valeric acid (L-Apv) for AM-toxin II, and L-alpha-amino-hydroxyphenyl-valeric acid (L-Ahv) for AM-toxin III (Probable). AM-toxins have two target sites for affecting susceptible apple cells; they cause invagination of the plasma membrane and electrolyte loss and chloroplast disorganization (PubMed:22846083). The non-ribosomal peptide synthetase AMT1 contains 4 catalytic modules and is responsible for activation of each residue in AM-toxin (PubMed:10875335). The aldo-keto reductase AMT2 catalyzes the conversion of 2-keto-isovaleric acid (2-KIV) to 2-hydroxy-isovaleric acid (2-HIV), one of the precursor residues incorporated by AMT1 during AM-toxin biosynthesis, by reduction of its ketone to an alcohol (PubMed:15066029). The cytochrome P450 monooxygenase AMT3 and the thioesterase AMT4 are also important for AM-toxin production, but their exact function within the AM-toxin biosynthesis are not known yet (PubMed:17990954). Up to 21 proteins (including AMT1 to AMT4) are predicted to be involved in AM-toxin biosynthesis since their expression is highly up-regulated in AM-toxin-producing cultures (PubMed:17990954).
  Evidence for the pathway: curator inference (PMID:17990954)
Member: AM-toxin biosynthesis protein 11, gene AMT11, UniProt C9K7C3
  Function: Part of the gene clusters that mediate the biosynthesis of AM-toxins, host-selective toxins (HSTs) causing Alternaria blotch on apple, a worldwide distributed disease (Probable). AM-toxins are cyclic depsipeptides containing the 3 residues 2-hydroxy-isovaleric acid (2-HIV), dehydroalanine, L-alanine which are common for all 3 AM-toxins I to III. The fourth precursor is L-alpha-amino-methoxyphenyl-valeric acid (L-Amv) for AM-toxin I, L-alpha-amino-phenyl-valeric acid (L-Apv) for AM-toxin II, and L-alpha-amino-hydroxyphenyl-valeric acid (L-Ahv) for AM-toxin III (Probable). AM-toxins have two target sites for affecting susceptible apple cells; they cause invagination of the plasma membrane and electrolyte loss and chloroplast disorganization (PubMed:22846083). The non-ribosomal peptide synthetase AMT1 contains 4 catalytic modules and is responsible for activation of each residue in AM-toxin (PubMed:10875335). The aldo-keto reductase AMT2 catalyzes the conversion of 2-keto-isovaleric acid (2-KIV) to 2-hydroxy-isovaleric acid (2-HIV), one of the precursor residues incorporated by AMT1 during AM-toxin biosynthesis, by reduction of its ketone to an alcohol (PubMed:15066029). The cytochrome P450 monooxygenase AMT3 and the thioesterase AMT4 are also important for AM-toxin production, but their exact function within the AM-toxin biosynthesis are not known yet (PubMed:17990954). Up to 21 proteins (including AMT1 to AMT4) are predicted to be involved in AM-toxin biosynthesis since their expression is highly up-regulated in AM-toxin-producing cultures (PubMed:17990954).
  Evidence for the pathway: curator inference (PMID:17990954)
Member: AM-toxin biosynthesis protein 12, gene AMT12, UniProt C9K7C4
  Function: Part of the gene clusters that mediate the biosynthesis of AM-toxins, host-selective toxins (HSTs) causing Alternaria blotch on apple, a worldwide distributed disease (Probable). AM-toxins are cyclic depsipeptides containing the 3 residues 2-hydroxy-isovaleric acid (2-HIV), dehydroalanine, L-alanine which are common for all 3 AM-toxins I to III. The fourth precursor is L-alpha-amino-methoxyphenyl-valeric acid (L-Amv) for AM-toxin I, L-alpha-amino-phenyl-valeric acid (L-Apv) for AM-toxin II, and L-alpha-amino-hydroxyphenyl-valeric acid (L-Ahv) for AM-toxin III (Probable). AM-toxins have two target sites for affecting susceptible apple cells; they cause invagination of the plasma membrane and electrolyte loss and chloroplast disorganization (PubMed:22846083). The non-ribosomal peptide synthetase AMT1 contains 4 catalytic modules and is responsible for activation of each residue in AM-toxin (PubMed:10875335). The aldo-keto reductase AMT2 catalyzes the conversion of 2-keto-isovaleric acid (2-KIV) to 2-hydroxy-isovaleric acid (2-HIV), one of the precursor residues incorporated by AMT1 during AM-toxin biosynthesis, by reduction of its ketone to an alcohol (PubMed:15066029). The cytochrome P450 monooxygenase AMT3 and the thioesterase AMT4 are also important for AM-toxin production, but their exact function within the AM-toxin biosynthesis are not known yet (PubMed:17990954). Up to 21 proteins (including AMT1 to AMT4) are predicted to be involved in AM-toxin biosynthesis since their expression is highly up-regulated in AM-toxin-producing cultures (PubMed:17990954).
  Evidence for the pathway: curator inference (PMID:17990954)
Member: AM-toxin biosynthesis protein 12-2, gene AMT12-2, UniProt C9K7F3
  Function: Part of the gene clusters that mediate the biosynthesis of AM-toxins, host-selective toxins (HSTs) causing Alternaria blotch on apple, a worldwide distributed disease (By similarity). AM-toxins are cyclic depsipeptides containing the 3 residues 2-hydroxy-isovaleric acid (2-HIV), dehydroalanine, L-alanine which are common for all 3 AM-toxins I to III. The fourth precursor is L-alpha-amino-methoxyphenyl-valeric acid (L-Amv) for AM-toxin I, L-alpha-amino-phenyl-valeric acid (L-Apv) for AM-toxin II, and L-alpha-amino-hydroxyphenyl-valeric acid (L-Ahv) for AM-toxin III (Probable). AM-toxins have two target sites for affecting susceptible apple cells; they cause invagination of the plasma membrane and electrolyte loss and chloroplast disorganization (PubMed:22846083). The non-ribosomal peptide synthetase AMT1 contains 4 catalytic modules and is responsible for activation of each residue in AM-toxin (PubMed:10875335). The aldo-keto reductase AMT2 catalyzes the conversion of 2-keto-isovaleric acid (2-KIV) to 2-hydroxy-isovaleric acid (2-HIV), one of the precursor residues incorporated by AMT1 during AM-toxin biosynthesis, by reduction of its ketone to an alcohol (PubMed:15066029). The cytochrome P450 monooxygenase AMT3 and the thioesterase AMT4 are also important for AM-toxin production, but their exact function within the AM-toxin biosynthesis are not known yet (PubMed:17990954). Up to 21 proteins (including AMT1 to AMT4) are predicted to be involved in AM-toxin biosynthesis since their expression is highly up-regulated in AM-toxin-producing cultures (PubMed:17990954).
  Evidence for the pathway: by similarity
Member: Thioredoxin AMT13, gene AMT13, UniProt C9K7C5
  Function: Thioredoxin; part of the gene clusters that mediate the biosynthesis of AM-toxins, host-selective toxins (HSTs) causing Alternaria blotch on apple, a worldwide distributed disease (Probable). AM-toxins are cyclic depsipeptides containing the 3 residues 2-hydroxy-isovaleric acid (2-HIV), dehydroalanine, L-alanine which are common for all 3 AM-toxins I to III. The fourth precursor is L-alpha-amino-methoxyphenyl-valeric acid (L-Amv) for AM-toxin I, L-alpha-amino-phenyl-valeric acid (L-Apv) for AM-toxin II, and L-alpha-amino-hydroxyphenyl-valeric acid (L-Ahv) for AM-toxin III (Probable). AM-toxins have two target sites for affecting susceptible apple cells; they cause invagination of the plasma membrane and electrolyte loss and chloroplast disorganization (PubMed:22846083). The non-ribosomal peptide synthetase AMT1 contains 4 catalytic modules and is responsible for activation of each residue in AM-toxin (PubMed:10875335). The aldo-keto reductase AMT2 catalyzes the conversion of 2-keto-isovaleric acid (2-KIV) to 2-hydroxy-isovaleric acid (2-HIV), one of the precursor residues incorporated by AMT1 during AM-toxin biosynthesis, by reduction of its ketone to an alcohol (PubMed:15066029). The cytochrome P450 monooxygenase AMT3 and the thioesterase AMT4 are also important for AM-toxin production, but their exact function within the AM-toxin biosynthesis are not known yet (PubMed:17990954). Up to 21 proteins (including AMT1 to AMT4) are predicted to be involved in AM-toxin biosynthesis since their expression is highly up-regulated in AM-toxin-producing cultures (PubMed:17990954).
  Evidence for the pathway: curator inference (PMID:17990954)
Member: AM-toxin biosynthesis protein 14, gene AMT14, UniProt C9K7C6
  Location: Membrane; Multi-pass membrane protein
  Function: Part of the gene clusters that mediate the biosynthesis of AM-toxins, host-selective toxins (HSTs) causing Alternaria blotch on apple, a worldwide distributed disease (Probable). AM-toxins are cyclic depsipeptides containing the 3 residues 2-hydroxy-isovaleric acid (2-HIV), dehydroalanine, L-alanine which are common for all 3 AM-toxins I to III. The fourth precursor is L-alpha-amino-methoxyphenyl-valeric acid (L-Amv) for AM-toxin I, L-alpha-amino-phenyl-valeric acid (L-Apv) for AM-toxin II, and L-alpha-amino-hydroxyphenyl-valeric acid (L-Ahv) for AM-toxin III (Probable). AM-toxins have two target sites for affecting susceptible apple cells; they cause invagination of the plasma membrane and electrolyte loss and chloroplast disorganization (PubMed:22846083). The non-ribosomal peptide synthetase AMT1 contains 4 catalytic modules and is responsible for activation of each residue in AM-toxin (PubMed:10875335). The aldo-keto reductase AMT2 catalyzes the conversion of 2-keto-isovaleric acid (2-KIV) to 2-hydroxy-isovaleric acid (2-HIV), one of the precursor residues incorporated by AMT1 during AM-toxin biosynthesis, by reduction of its ketone to an alcohol (PubMed:15066029). The cytochrome P450 monooxygenase AMT3 and the thioesterase AMT4 are also important for AM-toxin production, but their exact function within the AM-toxin biosynthesis are not known yet (PubMed:17990954). Up to 21 proteins (including AMT1 to AMT4) are predicted to be involved in AM-toxin biosynthesis since their expression is highly up-regulated in AM-toxin-producing cultures (PubMed:17990954).
  Evidence for the pathway: curator inference (PMID:17990954)
Member: AM-toxin biosynthesis protein 15, gene AMT15, UniProt C9K7C7
  Function: Part of the gene clusters that mediate the biosynthesis of AM-toxins, host-selective toxins (HSTs) causing Alternaria blotch on apple, a worldwide distributed disease (Probable). AM-toxins are cyclic depsipeptides containing the 3 residues 2-hydroxy-isovaleric acid (2-HIV), dehydroalanine, L-alanine which are common for all 3 AM-toxins I to III. The fourth precursor is L-alpha-amino-methoxyphenyl-valeric acid (L-Amv) for AM-toxin I, L-alpha-amino-phenyl-valeric acid (L-Apv) for AM-toxin II, and L-alpha-amino-hydroxyphenyl-valeric acid (L-Ahv) for AM-toxin III (Probable). AM-toxins have two target sites for affecting susceptible apple cells; they cause invagination of the plasma membrane and electrolyte loss and chloroplast disorganization (PubMed:22846083). The non-ribosomal peptide synthetase AMT1 contains 4 catalytic modules and is responsible for activation of each residue in AM-toxin (PubMed:10875335). The aldo-keto reductase AMT2 catalyzes the conversion of 2-keto-isovaleric acid (2-KIV) to 2-hydroxy-isovaleric acid (2-HIV), one of the precursor residues incorporated by AMT1 during AM-toxin biosynthesis, by reduction of its ketone to an alcohol (PubMed:15066029). The cytochrome P450 monooxygenase AMT3 and the thioesterase AMT4 are also important for AM-toxin production, but their exact function within the AM-toxin biosynthesis are not known yet (PubMed:17990954). Up to 21 proteins (including AMT1 to AMT4) are predicted to be involved in AM-toxin biosynthesis since their expression is highly up-regulated in AM-toxin-producing cultures (PubMed:17990954).
  Evidence for the pathway: curator inference (PMID:17990954)
Member: Phospho-2-dehydro-3-deoxyheptonate aldolase AMT16, gene AMT16, UniProt C9K7C8, EC 2.5.1.54
  D-erythrose 4-phosphate + phosphoenolpyruvate + H2O = 7-phospho-2-dehydro-3-deoxy-D-arabino-heptonate + phosphate [RHEA:14717]
  Location: Cytoplasm
  Evidence for the pathway: curator inference (PMID:17990954)
Member: Aldo-keto reductase AMT2, gene AMT2, UniProt Q75ZG2, EC 1.1.1.-
  Function: Aldo-keto reductase; part of the gene clusters that mediate the biosynthesis of AM-toxins, host-selective toxins (HSTs) causing Alternaria blotch on apple, a worldwide distributed disease (PubMed:10875335, PubMed:17990954). AM-toxins are cyclic depsipeptides containing the 3 residues 2-hydroxy-isovaleric acid (2-HIV), dehydroalanine, L-alanine which are common for all 3 AM-toxins I to III. The fourth precursor is L-alpha-amino-methoxyphenyl-valeric acid (L-Amv) for AM-toxin I, L-alpha-amino-phenyl-valeric acid (L-Apv) for AM-toxin II, and L-alpha-amino-hydroxyphenyl-valeric acid (L-Ahv) for AM-toxin III (Probable). AM-toxins have two target sites for affecting susceptible apple cells; they cause invagination of the plasma membrane and electrolyte loss and chloroplast disorganization (PubMed:22846083). The non-ribosomal peptide synthetase AMT1 contains 4 catalytic modules and is responsible for activation of each residue in AM-toxin (PubMed:10875335). The aldo-keto reductase AMT2 catalyzes the conversion of 2-keto-isovaleric acid (2-KIV) to 2-hydroxy-isovaleric acid (2-HIV), one of the precursor residues incorporated by AMT1 during AM-toxin biosynthesis, by reduction of its ketone to an alcohol (PubMed:15066029). The cytochrome P450 monooxygenase AMT3 and the thioesterase AMT4 are also important for AM-toxin production, but their exact function within the AM-toxin biosynthesis are not known yet (PubMed:17990954). Up to 21 proteins (including AMT1 to AMT4) are predicted to be involved in AM-toxin biosynthesis since their expression is highly up-regulated in AM-toxin-producing cultures (PubMed:17990954).
  Evidence for the pathway: experimental (PMID:15066029)
Member: Cytochrome P450 monooxygenase AMT3, gene AMT3, UniProt A7VMU4, EC 1.-.-.-
  Cofactors: heme
  Location: Membrane; Single-pass membrane protein
  Function: Cytochrome P450 monooxygenase; part of the gene clusters that mediate the biosynthesis of AM-toxins, host-selective toxins (HSTs) causing Alternaria blotch on apple, a worldwide distributed disease (PubMed:17990954). AM-toxins are cyclic depsipeptides containing the 3 residues 2-hydroxy-isovaleric acid (2-HIV), dehydroalanine, L-alanine which are common for all 3 AM-toxins I to III. The fourth precursor is L-alpha-amino-methoxyphenyl-valeric acid (L-Amv) for AM-toxin I, L-alpha-amino-phenyl-valeric acid (L-Apv) for AM-toxin II, and L-alpha-amino-hydroxyphenyl-valeric acid (L-Ahv) for AM-toxin III (Probable). AM-toxins have two target sites for affecting susceptible apple cells; they cause invagination of the plasma membrane and electrolyte loss and chloroplast disorganization (PubMed:22846083). The non-ribosomal peptide synthetase AMT1 contains 4 catalytic modules and is responsible for activation of each residue in AM-toxin (PubMed:10875335). The aldo-keto reductase AMT2 catalyzes the conversion of 2-keto-isovaleric acid (2-KIV) to 2-hydroxy-isovaleric acid (2-HIV), one of the precursor residues incorporated by AMT1 during AM-toxin biosynthesis, by reduction of its ketone to an alcohol (PubMed:15066029). The cytochrome P450 monooxygenase AMT3 and the thioesterase AMT4 are also important for AM-toxin production, but their exact function within the AM-toxin biosynthesis are not known yet (PubMed:17990954). Up to 21 proteins (including AMT1 to AMT4) are predicted to be involved in AM-toxin biosynthesis since their expression is highly up-regulated in AM-toxin-producing cultures (PubMed:17990954).
  Evidence for the pathway: experimental (PMID:17990954)
Member: Thioesterase AMT4, gene AMT4, UniProt A7VMU5, EC 3.1.-.-
  Function: Thioesterase; part of the gene clusters that mediate the biosynthesis of AM-toxins, host-selective toxins (HSTs) causing Alternaria blotch on apple, a worldwide distributed disease (PubMed:17990954). AM-toxins are cyclic depsipeptides containing the 3 residues 2-hydroxy-isovaleric acid (2-HIV), dehydroalanine, L-alanine which are common for all 3 AM-toxins I to III. The fourth precursor is L-alpha-amino-methoxyphenyl-valeric acid (L-Amv) for AM-toxin I, L-alpha-amino-phenyl-valeric acid (L-Apv) for AM-toxin II, and L-alpha-amino-hydroxyphenyl-valeric acid (L-Ahv) for AM-toxin III (Probable). AM-toxins have two target sites for affecting susceptible apple cells; they cause invagination of the plasma membrane and electrolyte loss and chloroplast disorganization (PubMed:22846083). The non-ribosomal peptide synthetase AMT1 contains 4 catalytic modules and is responsible for activation of each residue in AM-toxin (PubMed:10875335). The aldo-keto reductase AMT2 catalyzes the conversion of 2-keto-isovaleric acid (2-KIV) to 2-hydroxy-isovaleric acid (2-HIV), one of the precursor residues incorporated by AMT1 during AM-toxin biosynthesis, by reduction of its ketone to an alcohol (PubMed:15066029). The cytochrome P450 monooxygenase AMT3 and the thioesterase AMT4 are also important for AM-toxin production, but their exact function within the AM-toxin biosynthesis are not known yet (PubMed:17990954). Up to 21 proteins (including AMT1 to AMT4) are predicted to be involved in AM-toxin biosynthesis since their expression is highly up-regulated in AM-toxin-producing cultures (PubMed:17990954).
  Evidence for the pathway: experimental (PMID:17990954)
Member: Transaminase AMT5, gene AMT5, UniProt C9K7B6, EC 2.6.1.-
  Cofactors: pyridoxal 5'-phosphate
  Function: Transaminase; part of the gene clusters that mediate the biosynthesis of AM-toxins, host-selective toxins (HSTs) causing Alternaria blotch on apple, a worldwide distributed disease (Probable). AM-toxins are cyclic depsipeptides containing the 3 residues 2-hydroxy-isovaleric acid (2-HIV), dehydroalanine, L-alanine which are common for all 3 AM-toxins I to III. The fourth precursor is L-alpha-amino-methoxyphenyl-valeric acid (L-Amv) for AM-toxin I, L-alpha-amino-phenyl-valeric acid (L-Apv) for AM-toxin II, and L-alpha-amino-hydroxyphenyl-valeric acid (L-Ahv) for AM-toxin III (Probable). AM-toxins have two target sites for affecting susceptible apple cells; they cause invagination of the plasma membrane and electrolyte loss and chloroplast disorganization (PubMed:22846083). The non-ribosomal peptide synthetase AMT1 contains 4 catalytic modules and is responsible for activation of each residue in AM-toxin (PubMed:10875335). The aldo-keto reductase AMT2 catalyzes the conversion of 2-keto-isovaleric acid (2-KIV) to 2-hydroxy-isovaleric acid (2-HIV), one of the precursor residues incorporated by AMT1 during AM-toxin biosynthesis, by reduction of its ketone to an alcohol (PubMed:15066029). The cytochrome P450 monooxygenase AMT3 and the thioesterase AMT4 are also important for AM-toxin production, but their exact function within the AM-toxin biosynthesis are not known yet (PubMed:17990954). Up to 21 proteins (including AMT1 to AMT4) are predicted to be involved in AM-toxin biosynthesis since their expression is highly up-regulated in AM-toxin-producing cultures (PubMed:17990954).
  Evidence for the pathway: curator inference (PMID:17990954)
Member: Transaminase AMT5-2, gene AMT5-2, UniProt C9K7D8, EC 2.6.1.-
  Cofactors: pyridoxal 5'-phosphate
  Function: Transaminase; part of the gene clusters that mediate the biosynthesis of AM-toxins, host-selective toxins (HSTs) causing Alternaria blotch on apple, a worldwide distributed disease (By similarity). AM-toxins are cyclic depsipeptides containing the 3 residues 2-hydroxy-isovaleric acid (2-HIV), dehydroalanine, L-alanine which are common for all 3 AM-toxins I to III. The fourth precursor is L-alpha-amino-methoxyphenyl-valeric acid (L-Amv) for AM-toxin I, L-alpha-amino-phenyl-valeric acid (L-Apv) for AM-toxin II, and L-alpha-amino-hydroxyphenyl-valeric acid (L-Ahv) for AM-toxin III (Probable). AM-toxins have two target sites for affecting susceptible apple cells; they cause invagination of the plasma membrane and electrolyte loss and chloroplast disorganization (PubMed:22846083). The non-ribosomal peptide synthetase AMT1 contains 4 catalytic modules and is responsible for activation of each residue in AM-toxin (PubMed:10875335). The aldo-keto reductase AMT2 catalyzes the conversion of 2-keto-isovaleric acid (2-KIV) to 2-hydroxy-isovaleric acid (2-HIV), one of the precursor residues incorporated by AMT1 during AM-toxin biosynthesis, by reduction of its ketone to an alcohol (PubMed:15066029). The cytochrome P450 monooxygenase AMT3 and the thioesterase AMT4 are also important for AM-toxin production, but their exact function within the AM-toxin biosynthesis are not known yet (PubMed:17990954). Up to 21 proteins (including AMT1 to AMT4) are predicted to be involved in AM-toxin biosynthesis since their expression is highly up-regulated in AM-toxin-producing cultures (PubMed:17990954).
  Evidence for the pathway: by similarity
Member: 3-isopropylmalate dehydrogenase AMT6, gene AMT6, UniProt C9K7B7, EC 1.1.1.85
  (2R,3S)-3-isopropylmalate + NAD(+) = 4-methyl-2-oxopentanoate + CO2 + NADH [RHEA:32271]
  Cofactors: Mg(2+), Mn(2+)
  Evidence for the pathway: curator inference (PMID:17990954)
Member: Isopropyl malate synthase AMT7, gene AMT7, UniProt C9K7B8, EC 2.3.3.13
  3-methyl-2-oxobutanoate + acetyl-CoA + H2O = (2S)-2-isopropylmalate + CoA + H(+) [RHEA:21524]
  Function: Isopropyl malate synthase; part of the gene clusters that mediate the biosynthesis of AM-toxins, host-selective toxins (HSTs) causing Alternaria blotch on apple, a worldwide distributed disease (Probable). AM-toxins are cyclic depsipeptides containing the 3 residues 2-hydroxy-isovaleric acid (2-HIV), dehydroalanine, L-alanine which are common for all 3 AM-toxins I to III. The fourth precursor is L-alpha-amino-methoxyphenyl-valeric acid (L-Amv) for AM-toxin I, L-alpha-amino-phenyl-valeric acid (L-Apv) for AM-toxin II, and L-alpha-amino-hydroxyphenyl-valeric acid (L-Ahv) for AM-toxin III (Probable). AM-toxins have two target sites for affecting susceptible apple cells; they cause invagination of the plasma membrane and electrolyte loss and chloroplast disorganization (PubMed:22846083). The non-ribosomal peptide synthetase AMT1 contains 4 catalytic modules and is responsible for activation of each residue in AM-toxin (PubMed:10875335). The aldo-keto reductase AMT2 catalyzes the conversion of 2-keto-isovaleric acid (2-KIV) to 2-hydroxy-isovaleric acid (2-HIV), one of the precursor residues incorporated by AMT1 during AM-toxin biosynthesis, by reduction of its ketone to an alcohol (PubMed:15066029). The cytochrome P450 monooxygenase AMT3 and the thioesterase AMT4 are also important for AM-toxin production, but their exact function within the AM-toxin biosynthesis are not known yet (PubMed:17990954). Up to 21 proteins (including AMT1 to AMT4) are predicted to be involved in AM-toxin biosynthesis since their expression is highly up-regulated in AM-toxin-producing cultures (PubMed:17990954).
  Evidence for the pathway: curator inference (PMID:17990954)
Member: Aconitase AMT8, gene AMT8, UniProt C9K7B9, EC 4.2.1.-
  Function: Aconitase; part of the gene clusters that mediate the biosynthesis of AM-toxins, host-selective toxins (HSTs) causing Alternaria blotch on apple, a worldwide distributed disease (Probable). AM-toxins are cyclic depsipeptides containing the 3 residues 2-hydroxy-isovaleric acid (2-HIV), dehydroalanine, L-alanine which are common for all 3 AM-toxins I to III. The fourth precursor is L-alpha-amino-methoxyphenyl-valeric acid (L-Amv) for AM-toxin I, L-alpha-amino-phenyl-valeric acid (L-Apv) for AM-toxin II, and L-alpha-amino-hydroxyphenyl-valeric acid (L-Ahv) for AM-toxin III (Probable). AM-toxins have two target sites for affecting susceptible apple cells; they cause invagination of the plasma membrane and electrolyte loss and chloroplast disorganization (PubMed:22846083). The non-ribosomal peptide synthetase AMT1 contains 4 catalytic modules and is responsible for activation of each residue in AM-toxin (PubMed:10875335). The aldo-keto reductase AMT2 catalyzes the conversion of 2-keto-isovaleric acid (2-KIV) to 2-hydroxy-isovaleric acid (2-HIV), one of the precursor residues incorporated by AMT1 during AM-toxin biosynthesis, by reduction of its ketone to an alcohol (PubMed:15066029). The cytochrome P450 monooxygenase AMT3 and the thioesterase AMT4 are also important for AM-toxin production, but their exact function within the AM-toxin biosynthesis are not known yet (PubMed:17990954). Up to 21 proteins (including AMT1 to AMT4) are predicted to be involved in AM-toxin biosynthesis since their expression is highly up-regulated in AM-toxin-producing cultures (PubMed:17990954).
  Evidence for the pathway: curator inference (PMID:17990954)
Member: Aconitase AMT8-2, gene AMT8-2, UniProt C9K7I3, EC 4.2.1.-
  Function: Aconitase; part of the gene clusters that mediate the biosynthesis of AM-toxins, host-selective toxins (HSTs) causing Alternaria blotch on apple, a worldwide distributed disease (By similarity). AM-toxins are cyclic depsipeptides containing the 3 residues 2-hydroxy-isovaleric acid (2-HIV), dehydroalanine, L-alanine which are common for all 3 AM-toxins I to III. The fourth precursor is L-alpha-amino-methoxyphenyl-valeric acid (L-Amv) for AM-toxin I, L-alpha-amino-phenyl-valeric acid (L-Apv) for AM-toxin II, and L-alpha-amino-hydroxyphenyl-valeric acid (L-Ahv) for AM-toxin III (Probable). AM-toxins have two target sites for affecting susceptible apple cells; they cause invagination of the plasma membrane and electrolyte loss and chloroplast disorganization (PubMed:22846083). The non-ribosomal peptide synthetase AMT1 contains 4 catalytic modules and is responsible for activation of each residue in AM-toxin (PubMed:10875335). The aldo-keto reductase AMT2 catalyzes the conversion of 2-keto-isovaleric acid (2-KIV) to 2-hydroxy-isovaleric acid (2-HIV), one of the precursor residues incorporated by AMT1 during AM-toxin biosynthesis, by reduction of its ketone to an alcohol (PubMed:15066029). The cytochrome P450 monooxygenase AMT3 and the thioesterase AMT4 are also important for AM-toxin production, but their exact function within the AM-toxin biosynthesis are not known yet (PubMed:17990954). Up to 21 proteins (including AMT1 to AMT4) are predicted to be involved in AM-toxin biosynthesis since their expression is highly up-regulated in AM-toxin-producing cultures (PubMed:17990954).
  Evidence for the pathway: by similarity
Member: O-methyltransferase AMT9, gene AMT9, UniProt C9K7C0, EC 2.1.1.-
  Function: O-methyltransferase; part of the gene clusters that mediate the biosynthesis of AM-toxins, host-selective toxins (HSTs) causing Alternaria blotch on apple, a worldwide distributed disease (Probable). AM-toxins are cyclic depsipeptides containing the 3 residues 2-hydroxy-isovaleric acid (2-HIV), dehydroalanine, L-alanine which are common for all 3 AM-toxins I to III. The fourth precursor is L-alpha-amino-methoxyphenyl-valeric acid (L-Amv) for AM-toxin I, L-alpha-amino-phenyl-valeric acid (L-Apv) for AM-toxin II, and L-alpha-amino-hydroxyphenyl-valeric acid (L-Ahv) for AM-toxin III (Probable). AM-toxins have two target sites for affecting susceptible apple cells; they cause invagination of the plasma membrane and electrolyte loss and chloroplast disorganization (PubMed:22846083). The non-ribosomal peptide synthetase AMT1 contains 4 catalytic modules and is responsible for activation of each residue in AM-toxin (PubMed:10875335). The aldo-keto reductase AMT2 catalyzes the conversion of 2-keto-isovaleric acid (2-KIV) to 2-hydroxy-isovaleric acid (2-HIV), one of the precursor residues incorporated by AMT1 during AM-toxin biosynthesis, by reduction of its ketone to an alcohol (PubMed:15066029). The cytochrome P450 monooxygenase AMT3 and the thioesterase AMT4 are also important for AM-toxin production, but their exact function within the AM-toxin biosynthesis are not known yet (PubMed:17990954). Up to 21 proteins (including AMT1 to AMT4) are predicted to be involved in AM-toxin biosynthesis since their expression is highly up-regulated in AM-toxin-producing cultures (PubMed:17990954).
  Evidence for the pathway: curator inference (PMID:17990954)

Pathway: Mycotoxin biosynthesis in Alternaria alternata (Alternaria rot fungus) (Torula alternata). (part 3 of 3)
